A drug group

Name of this drug group: Lorundrostat
KEGG drug group DG03289

Members:
- D12773  Lorundrostat (USAN/INN)
- D12774  Lorundrostat hydrobromide (USAN)
